Nickel
Mesocricetus auratus, Comparative Toxicogenomics Database, MeSH D009532

Nickel results in decreased expression of:
- CDKN2A (PMID 22410783)

Effects on cell and tissue processes:
- MTF1 protein affects the reaction [Nickel affects cellular response to nickel ion], in Kidney, Cell Line (PMID 8108390)
- Nickel affects cellular response to nickel ion, in Kidney, Cell Line (PMID 8108390)
